# HTR3A-HTR3D complex

Organism: Homo sapiens
Source: CORUM
Cell line: HEL293 cells
Purification: pull down; fluorescence microscopy
Reference: PMID 17392525

Subunits (2):
- HTR3A (5-hydroxytryptamine receptor 3A): 5-hydroxytryptamine receptor 3A
- HTR3D (5-hydroxytryptamine receptor 3D): 5-hydroxytryptamine receptor 3D

Functions: serotonin receptor signaling pathway; protein localization to presynaptic membrane; ligand-gated ion channel signaling pathway
